# GATA-binding protein 2
KEGG ortholog K17894
Symbol: GATA2

[Pathways]
- map04900 (map04900)

[Diseases]
- Acute myeloid leukemia (H00003)
- Combined immunodeficiency (H00093)
- Myelodysplastic syndrome (H01481)
- Primary lymphedema with myelodysplasia (H02931)

[Functional classification]
- KEGG Orthology (KO) > Brite Hierarchies > Protein families: genetic information processing > Transcription factors
- Transcription factors > Eukaryotic type > Zinc finger > Cys4 GATA-factors

[Genes in model organisms]
- Homo sapiens (human): GATA2
- Mus musculus (house mouse): Gata2
- Drosophila melanogaster (fruit fly): grn
- Caenorhabditis elegans (nematode): elt-1
- Rattus norvegicus (rat): Gata2
- Danio rerio (zebrafish): gata2a, gata1a, gata2b

[References]
- Lasbury ME et al. Effect of transcription factor GATA-2 on phagocytic activity of alveolar macrophages from Pneumocystis carinii-infected hosts. Infect Immun 71:4943-52 (2003) PMID:12933836
- Lowry JA and Atchley WR. Molecular evolution of the GATA family of transcription factors: conservation within the DNA-binding domain. J Mol Evol 50:103-15 (2000) PMID:10684344
